Glycerophospholipid metabolism in Acinetobacter baumannii ATCC 19606 = CIP 70.34 = JCM 6841
Subsystem of Curated model of A. baumannii ATCC 19606 (BioModels MODEL2406250008), a genome-scale metabolic model of Acinetobacter baumannii ATCC 19606 = CIP 70.34 = JCM 6841. It holds 25 reactions and 30 genes.

reaction | equation | compartment | EC | gene rule | PMID
R00842: sn-Glycerol-3-phosphate:NAD+ 2-oxidoreductase | Glycerone phosphate + NADH -> sn-Glycerol 3-phosphate + NAD+ | cytoplasm | 1.1.1.8, 1.1.1.94 | PROKKA_02367 | -
R01801: CDP-diacylglycerol:sn-glycerol-3-phosphate 3-phosphatidyltransferase | CDP-diacylglycerol + sn-Glycerol 3-phosphate <-> CMP + Phosphatidylglycerophosphate | cytoplasm | 2.7.8.5 | PROKKA_00814 | -
R02029: Phosphatidylglycerophosphate phosphohydrolase | Phosphatidylglycerophosphate + H2O -> Orthophosphate + Phosphatidylglycerol | cytoplasm | 3.1.3.27 | PROKKA_01858 or PROKKA_01291 or PROKKA_00622 | -
R02027: Phosphatidylglycerol cholinephosphohydrolase | Phosphatidylglycerol + H2O <-> 1,2-Diacyl-sn-glycerol + sn-Glycerol 3-phosphate | cytoplasm | 3.1.4.3, 3.1.4.- | PROKKA_02595 or PROKKA_01064 | -
R06872: acyl-CoA:sn-glycerol-3-phosphate 2-O-acyltransferase | sn-Glycerol 3-phosphate + Acyl-CoA -> 2-Acyl-sn-glycerol 3-phosphate + CoA | cytoplasm | 2.3.1.198 | PROKKA_03574 or PROKKA_03674 or PROKKA_02881 or PROKKA_02742 or PROKKA_01711 or PROKKA_01652 or PROKKA_02587 or PROKKA_02782 or PROKKA_03178 or PROKKA_03592 or PROKKA_00933 | -
R226: glycerol-3-phosphate O-acyltransferase | sn-Glycerol 3-phosphate + 0.015 Decanoyl-[acp] + 0.048 Dodecanoyl-[acyl-carrier protein] + 0.003 Tetradecanoyl-[acp] + 0.003 Pentadecanoyl-[acyl-carrier protein] + 0.281 Hexadecanoyl-[acp] + 0.192 Hexadecenoyl-[acyl-carrier protein] + 0.017 Heptadecanoyl-[acyl-carrier protein] + 0.016 Heptadecenoyl-[acyl-carrier protein] + 0.008 Octadecanoyl-[acyl-carrier protein] + 0.375 Oleoyl-[acyl-carrier protein] + 0.041 beta-hydroxy dodecanoic acid -> 1-Acyl-sn-glycerol 3-phosphate + 0.958 Acyl-carrier protein | cytoplasm | 2.3.1.15 | PROKKA_01551 | -
R02241: acyl-CoA:1-acyl-sn-glycerol-3-phosphate 2-O-acyltransferase | CoA + Phosphatidate <-> Acyl-CoA + 1-Acyl-sn-glycerol 3-phosphate | cytoplasm | 2.3.1.51 | PROKKA_02383 | -
R227: 1-acylglycerol-3-phosphate O-acyltransferase | 1-Acyl-sn-glycerol 3-phosphate + 0.015 Decanoyl-[acp] + 0.048 Dodecanoyl-[acyl-carrier protein] + 0.003 Tetradecanoyl-[acp] + 0.003 Pentadecanoyl-[acyl-carrier protein] + 0.281 Hexadecanoyl-[acp] + 0.192 Hexadecenoyl-[acyl-carrier protein] + 0.017 Heptadecanoyl-[acyl-carrier protein] + 0.016 Heptadecenoyl-[acyl-carrier protein] + 0.008 Octadecanoyl-[acyl-carrier protein] + 0.375 Oleoyl-[acyl-carrier protein] + 0.041 beta-hydroxy dodecanoic acid -> Phosphatidate + 0.958 Acyl-carrier protein | cytoplasm | 2.3.1.51 | - | -
R01799: CTP:phosphatidate cytidyltransferase | Phosphatidate + CTP -> CDP-diacylglycerol + Diphosphate | cytoplasm | 2.7.7.41 | PROKKA_02651 | -
R01800: CDP-diacylglycerol:L-serine 3-phosphatidyltransferase | CDP-diacylglycerol + L-Serine <-> CMP + Phosphatidylserine | cytoplasm | 2.7.8.8 | PROKKA_01628 | -
R02055: Phsophatidyl-L-serine carboxy-lyase | Phosphatidylserine -> Phosphatidylethanolamine + CO2 | cytoplasm | 4.1.1.65 | PROKKA_01277 | -
R02052: Phosphatidylethanolamine ethanolaminephosphohydrolase | Phosphatidylethanolamine + H2O <-> 1,2-Diacyl-sn-glycerol + Ethanolamine phosphate | cytoplasm | 3.1.4.3 | PROKKA_02595 or PROKKA_01064 | -
R02240: ATP:1,2-diacylglycerol 3-phosphotransferase | 1,2-Diacyl-sn-glycerol + ATP -> ADP + Phosphatidate | cytoplasm | 2.7.1.107 | PROKKA_01938 | -
R235: phospholipase | Phosphatidylethanolamine -> 2-Acyl-sn-glycero-3-phosphoethanolamine + 0.015 Decanoic acid + 0.048 Dodecanoic acid + 0.003 Tetradecanoic acid + 0.003 Pentadecanoic acid + 0.281 Hexadecanoic acid + 0.192 (9Z)-Hexadecenoic acid + 0.017 Heptadecanoic acid + 0.016 Heptadecenoic acid + 0.008 Octadecanoic acid + 0.375 (9Z)-Octadecenoic acid + 0.041 beta-hydroxy dodecanoic acid | cytoplasm | 3.1.1.32 | PROKKA_02713 | -
R233: phospholipase | Phosphatidylserine -> 2-Acyl-sn-glycero-3-phosphoserine + 0.015 Decanoic acid + 0.048 Dodecanoic acid + 0.003 Tetradecanoic acid + 0.003 Pentadecanoic acid + 0.281 Hexadecanoic acid + 0.192 (9Z)-Hexadecenoic acid + 0.017 Heptadecanoic acid + 0.016 Heptadecenoic acid + 0.008 Octadecanoic acid + 0.375 (9Z)-Octadecenoic acid + 0.041 beta-hydroxy dodecanoic acid | cytoplasm | 3.1.1.32 | PROKKA_02713 | -
R239: cardiolipin synthase | CDP-diacylglycerol + Phosphatidylglycerol -> CMP + Cardiolipin (biomass component) | cytoplasm | 2.7.8.- | - | -
R00844: sn-Glycerol-3-phosphate:NADP+ 2-oxidoreductase | Glycerone phosphate + NADPH -> sn-Glycerol 3-phosphate + NADP+ | cytoplasm | 1.1.1.94 | PROKKA_02367 | -
R01030: sn-Glycero-3-phosphocholine glycerophosphohydrolase | sn-Glycero-3-phosphocholine + H2O -> Choline + sn-Glycerol 3-phosphate | cytoplasm | 3.1.4.2, 3.1.4.46 | PROKKA_01732 or PROKKA_01940 | -
R01312: Phosphatidylcholine cholinephosphohydrolase | Phosphatidylcholine + H2O -> 1,2-Diacyl-sn-glycerol + Choline phosphate | cytoplasm | 3.1.4.3 | PROKKA_02595 or PROKKA_01064 | -
R01470: sn-Glycero-3-phosphoethanolamine glycerophosphohydrolase | sn-Glycero-3-phosphoethanolamine + H2O -> Ethanolamine + sn-Glycerol 3-phosphate | cytoplasm | 3.1.4.2, 3.1.4.46 | PROKKA_01732 or PROKKA_01940 | -
R00749: ethanolamine ammonia-lyase (acetaldehyde-forming) | Ethanolamine -> Acetaldehyde + Ammonia | cytoplasm | 4.3.1.7 | PROKKA_02538 and PROKKA_02539 | -
R08657: sn-glycerol 3-phosphate:ubiquinone oxidoreductase | Glycerone phosphate + Ubiquinol -> sn-Glycerol 3-phosphate + Ubiquinone | cytoplasm | 1.1.5.3 | PROKKA_01930 | -
R223: glycerol-3-phosphate dehydrogenase | Glycerone phosphate + Menaquinol -> sn-Glycerol 3-phosphate + Menaquinone | cytoplasm | 1.1.99.5 | PROKKA_01930 | -
R224: glycerol-3-phosphate dehydrogenase | Glycerone phosphate + Demethylmenaquinol -> sn-Glycerol 3-phosphate + 2-Demethylmenaquinone | cytoplasm | 1.1.99.5 | PROKKA_01930 | -
R229: phospholipase | Phosphatidylcholine -> 2-Acyl-sn-glycero-3-phosphocholine + 0.015 Decanoic acid + 0.048 Dodecanoic acid + 0.003 Tetradecanoic acid + 0.003 Pentadecanoic acid + 0.281 Hexadecanoic acid + 0.192 (9Z)-Hexadecenoic acid + 0.017 Heptadecanoic acid + 0.016 Heptadecenoic acid + 0.008 Octadecanoic acid + 0.375 (9Z)-Octadecenoic acid + 0.041 beta-hydroxy dodecanoic acid | cytoplasm | 3.1.1.32 | PROKKA_02713 | -